CP-470711
Rattus norvegicus, Comparative Toxicogenomics Database, MeSH C467608

CP-470711 results in decreased activity of protein:
- Sord (PMID 18549825)

Interactions in context:
- [CP-470711 results in decreased activity of SORD protein] which results in decreased expression of HIF1A protein (PMID 18549825)
- [CP-470711 results in decreased activity of SORD protein] which results in decreased expression of TF protein (PMID 18549825)
- [CP-470711 results in decreased activity of SORD protein] which results in decreased expression of TFRC protein (PMID 18549825)
